# Childhood Hepatocellular Carcinoma
Organism: Homo sapiens
Source: DisGeNet, disease

Members (2):
1. CTNNB1, MET